Organism: Homo sapiens
Source: TFcensus, tissue

Members (48):
AHR, ARID3A, ATF3, CREB3L2, CUX1, DLX4, DLX5, ELF4, EPAS1, ESRRG, ETV5, GATA2, GATA3, GCM1, GRHL2, HES1, HEY1, HIC2, HLF, HMBOX1, IRF1, JUND, KLF10, KLF4, KLF5, MAFF, MSX2, NFE2L3, NR2F6, PEG3, PLAGL1, PPARD, RCOR1, SNAI2, SOX13, STAT5B, TBX2, TBX3, TCF21, TEAD3, TFAP2A, TFAP2C, TGIF1, TSC22D2, TWIST1, ZIM2, ZNF217, ZNF395

Category: placenta